hars (ZFIN:ZDB-GENE-040912-152)
Organism: Danio rerio
Type: Gene Ontology causal activity model

Annotated activities:
- hars acts causally upstream of or within regulation of vasculature development [mutant phenotype: PMID 29744287]
- hars acts causally upstream of or within sprouting angiogenesis [mutant phenotype: PMID 29744287]
Other statements:
- hars (located in cytoplasm) [direct assay: PMID 28934368]
- hars (located in mitochondrion) [direct assay: PMID 28934368]